MNXR203812: reaction in the MetaNetX namespace

Reaction: CMP (MNXM1103302) + an N(4)-{alpha-Neu5Ac-(2->6)-beta-D-Gal-(1->4)-beta-D-GlcNAc-(1->2)-alpha-D-Man-(1->3)-[alpha-Neu5Ac-(2->6)-beta-D-Gal-(1->4)-beta-D-GlcNAc-(1->2)-alpha-D-Man-(1->6)]-beta-D-Man-(1->4)-beta-D-GlcNAc-(1->4)-[alpha-L-Fuc-(1->6)]-beta-D-GlcNAc}-L-asparaginyl-[protein] (MNXM1563547) = CMP-N-acetyl-beta-neuraminate (MNXM1103953) + an N(4)-{alpha-Neu5Ac-(2->6)-beta-D-Gal-(1->4)-beta-D-GlcNAc-(1->2)-alpha-D-Man-(1->3)-[beta-D-Gal-(1->4)-beta-D-GlcNAc-(1->2)-alpha-D-Man-(1->6)]-beta-D-Man-(1->4)-beta-D-GlcNAc-(1->4)-[alpha-L-Fuc-(1->6)]-beta-D-GlcNAc}-L-asparaginyl-[protein] (MNXM1563546)
Not balanced or not checked.

The same reaction in each source database:
- Rhea 83931: an N(4)-{alpha-Neu5Ac-(2->6)-beta-D-Gal-(1->4)-beta-D-GlcNAc-(1->2)-alpha-D-Man-(1->3)-[beta-D-Gal-(1->4)-beta-D-GlcNAc-(1->2)-alpha-D-Man-(1->6)]-beta-D-Man-(1->4)-beta-D-GlcNAc-(1->4)-[alpha-L-Fuc-(1->6)]-beta-D-GlcNAc}-L-asparaginyl-[protein] + CMP-N-acetyl-beta-neuraminate = an N(4)-{alpha-Neu5Ac-(2->6)-beta-D-Gal-(1->4)-beta-D-GlcNAc-(1->2)-alpha-D-Man-(1->3)-[alpha-Neu5Ac-(2->6)-beta-D-Gal-(1->4)-beta-D-GlcNAc-(1->2)-alpha-D-Man-(1->6)]-beta-D-Man-(1->4)-beta-D-GlcNAc-(1->4)-[alpha-L-Fuc-(1->6)]-beta-D-GlcNAc}-L-asparaginyl-[protein] + CMP + H(+)
